Category: Cytokinetic bridge
Organism: Homo sapiens
Source: HPA subcellular, additional location

Members (34):
- BDKRB2, CAMKV, CDC42, CISH, CLSTN2, CNFN, COPS2, CRACDL, DESI1, DUSP11, ESRRA, EURL, JRKL, KIAA1143, KIAA1671, KICS2, LARP6, LRRC17, MAGEE1, MEGF6, MGAT5B, NUPR1, PCDH20, PDCD2, PGAP6, PKN1, PKNOX2, PPEF1, PSMB8, RAPGEFL1, RMDN3, SETX, SLC16A4, SNPH